Organism: Mus musculus

Receptors in cell-cell communication lists:
- Gpihbp1 (Glycosylphosphatidylinositol-anchored high density lipoprotein-binding protein 1): listed by CellTalkDB; PMID 32029511

Ligand: Angptl8
Protein name: Angiopoietin-like protein 8